HCRTR1 binds the neuropeptide orexin-B to regulate food behavior. (Human)
Organism: Homo sapiens
Type: Gene Ontology causal activity model

Steps, upstream to downstream:
1. neuropeptide activity, enabled by HCRT [PMID 9491897]
   input: HCRTR1 [PMID 9491897]
   occurs in: extracellular region [PMID  9742163]
   directly positively regulates (+) step 2 (HCRTR1 orexin receptor activity) [PMID 9491897]

2. orexin receptor activity, enabled by HCRTR1 [PMID 26950369]
   input: GNAQ [PMID 32669442]
   occurs in: plasma membrane [PMID 26950369]
   part of: phospholipase C-activating G protein-coupled receptor signaling pathway (part of feeding behavior) [PMID 32669442]
   directly positively regulates (+) step 3 (GNAQ G protein activity) [PMID 26950369]

3. G protein activity, enabled by GNAQ [PMID 11024015]
   occurs in: cytoplasm [PMID 9175863]
   part of: phospholipase C-activating G protein-coupled receptor signaling pathway [PMID 20966218]

Gene products: GNAQ, HCRT, HCRTR1